A biochemical reaction

Equation:
2 Chlorogenate <=> 3,5-Dicaffeoylquinate + Quinate

Compounds:
Quinate (C00296, C7H12O6)
Chlorogenate (C00852, C16H18O9)
3,5-Dicaffeoylquinate (C22991, C25H24O12)

Name of this reaction: chlorogenate:chlorogenate 3-O-caffeoyltransferase
KEGG reaction R13431

Enzymes:
chlorogenate caffeoyltransferase (EC 2.3.1.324)
